Gene Chip analysis reveal SOX11-induced regulation of Rb-E2F and TGFB signaling pathways
SOX11 expression correlates to promoter methylation and regulates tumor growth in hematopoietic malignancies. Elin Gustavsson, et al. Mol Cancer. 2010;9:187-187. PMC2913986, F6

Gene Chip analysis reveal SOX11-induced regulation of Rb-E2F and TGF-β signaling pathways. Ingenuity Pathway Analysis identified the canonical pathway "Molecular Mechanisms in Cancer" as highly associated with the 3647 deregulated genes. Within this pathway RB-E2F (A and B) and TGF-β (C and D) signaling is regulated in a time-dependent manner as shown after 24 h (A and C) and 48 h (B and D) of ectopic SOX11-overexpression. The differentially regulated genes are marked in red or green when the mean fold change for GRANTA-519 and JEKO-1 was ≥1.2 or ≤1.2. The remaining differentially regulated genes, including genes with different kinetics in the two cell lines, are marked in grey.

Automatic matches of the figure's words to Homo sapiens gene names (unchecked): AR, TAB2, TAB1
